Caption: The normal homeostatic regulation of the hypothalamic-pituitary pathways due to stimulatory (+) and inhibitory (−) signals is shown. i.e., for the hypothalamic-pituitary-adrenal pathway, the hypothalamus releases CRH, which stimulates (+) the secretion of ACTH from the pituitary gland. The ACTH then stimulates (+) release of cortisol from the adrenal glands. The cortisol would then send negative feedback signals (−) to both the hypothalamus and pituitary gland to inhibit the any further release of CRH and ACTH respectively. Similar homeostastic regulation occurs with the hypothalamic-pituitary-thyroid and hypothalamic-pituitary-gonadal axes. Abbreviations: ACTH - adrenocorticotroic hormone, CRH - corticotropin-releasing hormone, FSH – follicle-stimulating hormone, LH - luteinizing hormone, TSH - thyroid-stimulating hormone, T3 - triiodothyronine, T4 - thyroxine. Figure was adapted and modified from original ().
Paper: Metabolic and non-cognitive manifestations of Alzheimer’s disease: the hypothalamus as both culprit and target of pathology. Makoto Ishii, et al. Cell Metab. ;22(5):761-776. PMC4654127, Figure 2
Pathway figure: Metabolic and non-cognitive manifestations of Alzheimer’s disease
